# Nutmeg (JP18)
KEGG drug D09244
Also called: Powdered nutmeg (Non-JPS); Myristicae semen

Properties
Source: Myristica fragrans
Component: (+)-Comphene, (+)-alpha-Pinene, Limonene, (+)-Borneol, (-)-alpha-Terpineol, Geraniol, Safrole, Myristicin, Myristic acid, Oleic acid, 1-Acylglycerol, Trimyrisate, Acyclic bis-phenylproponoides

Efficacy
Antidiarrheal, Astringent, Intestinal regulator, Stomachic

Classification
Therapeutic category of drugs in Japan > 5  Crude drugs and Chinese medicine formulations > 51  Crude drugs > 510  Crude drugs > 5100  Crude drugs
Risk category of Japanese OTC drugs > Third-class OTC drugs > Crude drugs > Nutmeg
Crude drugs > Other flowering plants > Myristicaceae (nutmeg family)
Drugs listed in the Japanese Pharmacopoeia > Crude drugs
Drugs listed in the Japanese Pharmacopoeia > Crude drugs (non-JPS)

Comment
Myristicaceae (nutmeg family) Myristica fragrans seed; Standards for non-pharmacopoeial crude drugs
Therapeutic category: 5100
Product: D09244<JP>

Cross-references
PubChem: 96025924
